Regulon: Leu_leader regulon
Species: Photobacterium profundum SS9
Database: RegPrecise 3
Biological process: Branched-chain amino acid biosynthesis
Regulator family: RF00512
Regulog: Leu_leader - Vibrionales
Regulator type: RNA regulatory element
Size: 4 genes in 1 operons
Method: comparative genomics reconstruction; positions are relative to the first gene's start codon

Regulated operons:
- leuA-leuB-leuC-leuD. Element: AAAAAATGAAAAATC... at -201 (score 34.4). Genes: leuA (PBPRA0419): 2-isopropylmalate synthase (EC 2.3.3.13); leuB (PBPRA0418): 3-isopropylmalate dehydrogenase (EC 1.1.1.85); leuC (PBPRA0417): 3-isopropylmalate dehydratase large subunit (EC 4.2.1.33); leuD (PBPRA0416): 3-isopropylmalate dehydratase small subunit (EC 4.2.1.33).
